EC 1.1.1.243: carveol dehydrogenase (BRENDA)
Synonyms: (-)-carveol dehydrogenase, A0R518 homolog, Cdh, dehydrogenase, (-)-trans-carveol, MythA.01326.c
KEGG pathways: Biosynthesis of secondary metabolites; Limonene and pinene degradation; Microbial metabolism in diverse environments; Monoterpenoid biosynthesis
MetaCyc pathways: (4R)-carvone biosynthesis; cyclohexanol degradation
BRENDA pathways: cyclohexanol degradation

Protein:
- Rhodococcus erythropolis, Rhodococcus erythropolis DCL14, Mentha spicata [van der Werf 2000, Tecelao 2001a, Tecelao 2001b, Ringer 2005]
- enzyme is induced after growth on limonene or carveol; Rhodococcus erythropolis, Rhodococcus erythropolis DCL14 [van der Werft 1999]
- spearmint; Mentha spicata [Gershenzon 1989, Carter 2003]
- E1C9L4; Mycolicibacterium thermoresistibile [Haft 2017]

Reaction and mechanism:
- (-)-trans-carveol + NADP+ = (-)-carvone + NADPH + H+ (steroselective conversion of (6S)-carveol stereomers from a diastereomeric mixture of (4R)- or (4S)-carveol); Rhodococcus erythropolis [van der Werft 1999, van der Werf 2000]

Natural substrates and products:
- (-)-trans carveol + NADP+ -> (-)-carvone + NADPH (last step of (-)-carvone biosynthesis); Rhodococcus erythropolis, Rhodococcus erythropolis DCL14, Mentha spicata [Tecelao 2001b, Carter 2003]
- (4R,6S)-trans-carveol + NAD+ => (4R)-carvone + NADH (enzyme uses dichlorophenolindophenol as artificial electron acceptor, physiological acceptor not known); Rhodococcus erythropolis, Rhodococcus erythropolis DCL14 [van der Werft 1999]
- (4R,6S)-trans-carveol + NADP+ -> (4R)-carvone + NADPH (monoterpene synthesis in mints); Mentha spicata [Gershenzon 1989]

Substrates and products:
- (-)-trans carveol + NAD+ -> (-)-carvone + NADH (stereospecific for the trans-form); Rhodococcus erythropolis, Rhodococcus erythropolis DCL14 [Tecelao 2001b]
- (-)-trans carveol + NADP+ -> (-)-carvone + NADPH; Mentha spicata [Carter 2003]
- (-)-trans-isopiperitenol + NADP+ -> (-)-isopiperitenone + NADPH + H+; Mentha spicata [Ringer 2005]
- (1R,2R,4S)-limonene-1,2-diol + NAD+ => ? (15% of activity with (4S,6S)-trans-carveol, enzyme uses dichlorophenolindophenol as artificial electron acceptor); Rhodococcus erythropolis [van der Werft 1999]
- (1S,2S,4R)-limonene-1,2-diol + NAD+ => ? (25% of activity with (4S,6S)-trans-carveol, enzyme uses dichlorophenolindophenol as artificial electron acceptor); Rhodococcus erythropolis [van der Werft 1999]
- (4R,6R)-carveol + NADP+ <=> ?; Rhodococcus erythropolis [van der Werft 1999]
- (4R,6S)-dihydrocarveol + NAD+ => (4R)-carvone + NADH (20% of activity with (4S,6S)-trans-carveol, enzyme uses dichlorophenolindophenol as artificial electron acceptor); Rhodococcus erythropolis [van der Werft 1999]
- (4R,6S)-trans-carveol + NAD+ -> (4R)-carvone + NADH; Rhodococcus erythropolis [Tecelao 2001a]
- (4R,6S)-trans-carveol + NAD+ => (4R)-carvone + NADH (95% of activity with (4S,6S)-trans-carveol, enzyme uses dichlorophenolindophenol as artificial electron acceptor); Rhodococcus erythropolis, Rhodococcus erythropolis DCL14 [van der Werft 1999]
- (4R,6S)-trans-carveol + NADP+ -> (4R)-carvone + NADPH; Mentha spicata [Gershenzon 1989]
- (4S,6R)-carveol + NADP+ <=> ?; Rhodococcus erythropolis [van der Werft 1999]
- (4S,6RS)-carveol + NAD+ => (4S)-carvone + NADH (enzyme uses dichlorophenolindophenol as artificial electron acceptor); Rhodococcus erythropolis, Rhodococcus erythropolis DCL14 [van der Werft 1999]
- (4S,6S)-carveol + NADP+ <=> ?; Rhodococcus erythropolis [van der Werft 1999]
- (4S,6S)-dihydrocarveol + NAD+ => (4S)-carvone + NADH (20% of activity with (4S,6S)-trans-carveol, enzyme uses dichlorophenolindophenol as artificial electron acceptor); Rhodococcus erythropolis [van der Werft 1999]
- (R)-indanol + NAD+ => indanone + NADH (13% of activity with (4S,6S)-trans-carveol, enzyme uses dichlorophenolindophenol as artificial electron acceptor); Rhodococcus erythropolis [van der Werft 1999]
- (S)-indanol + NAD+ => indanon + NADH (30% of activity with (4S,6S)-trans-carveol, enzyme uses dichlorophenolindophenol as artificial electron acceptor); Rhodococcus erythropolis [van der Werft 1999]
- 2-ethylcyclohexanol + NAD+ => 2-ethylcyclohexanone + NADH (110% of activity with (4S,6S)-trans-carveol, enzyme uses dichlorophenolindophenol as artificial electron acceptor); Rhodococcus erythropolis [van der Werft 1999]
- 2-methylcyclohexanol + NAD+ => 2-methylcyclohexanone + NADH (100% of activity with (4S,6S)-trans-carveol, enzyme uses dichlorophenolindophenol as artificial electron acceptor); Rhodococcus erythropolis [van der Werft 1999]
- 3,3,5,5-tetramethylcyclohexanol + NAD+ => 3,3,5,5-tetramethylcyclohexanone + NADH (55% of activity with (4S,6S)-trans-carveol, enzyme uses dichlorophenolindophenol as artificial electron acceptor); Rhodococcus erythropolis [van der Werft 1999]
- 3,5,5-trimethylcyclohex-2-en-1-ol + NAD+ => 3,5,5-trimethylcyclohex-2-en-1-one + NADH (115% of activity with (4S,6S)-trans-carveol, enzyme uses dichlorophenolindophenol as artificial electron acceptor); Rhodococcus erythropolis [van der Werft 1999]
- 3-methylcyclohexanol + NAD+ => 3-methylcyclohexanone + NADH (165% of activity with (4S,6S)-trans-carveol, enzyme uses dichlorophenolindophenol as artificial electron acceptor); Rhodococcus erythropolis, Rhodococcus erythropolis DCL14 [van der Werft 1999]
- 4-ethylcyclohexanol + NAD+ => 4-ethylcyclohexanone + NADH (40% of activity with (4S,6S)-trans-carveol, enzyme uses dichlorophenolindophenol as artificial electron acceptor); Rhodococcus erythropolis [van der Werft 1999]
- 4-methylcyclohexanol + NAD+ => 4-methylcyclohexanone + NADH (35% of activity with (4S,6S)-trans-carveol, enzyme uses dichlorophenolindophenol as artificial electron acceptor); Rhodococcus erythropolis [van der Werft 1999]
- cyclohex-2-ene-1-ol + NAD+ => cyclohex-2-ene-1-one + NADH (10% of activity with (4S,6S)-trans-carveol, enzyme uses dichlorophenolindophenol as artificial electron acceptor); Rhodococcus erythropolis [van der Werft 1999]
- cyclohexanol + NAD+ => cyclohexanone + NADH (15% of activity with (4S,6S)-trans-carveol, enzyme uses dichlorophenolindophenol as artificial electron acceptor); Rhodococcus erythropolis, Rhodococcus erythropolis DCL14 [van der Werft 1999]
- sobrerol + NAD+ => ? (20% of activity with (4S,6S)-trans-carveol, enzyme uses dichlorophenolindophenol as artificial electron acceptor); Rhodococcus erythropolis [van der Werft 1999]

Cofactors:
- NAD+; Rhodococcus erythropolis [van der Werf 2000]
- NAD+ (dependent on); Rhodococcus erythropolis [Tecelao 2001b]
- NAD+ (each monomer of carveol dehydrogenase contains one tightly bound NAD(H) molecule); Rhodococcus erythropolis [van der Werft 1999]
- NADP+; Mentha spicata, Rhodococcus erythropolis [Gershenzon 1989, van der Werf 2000, Ringer 2005]

Activators (+):
- (+)-limonene (induction during growth); Rhodococcus erythropolis [Tecelao 2001b]
- Cyclohexanol (induction during growth, slightly more effective than (+)-limonene); Rhodococcus erythropolis [Tecelao 2001b]

KM:
- 0.041 mM for (4R,6S)-carveol; Rhodococcus erythropolis [van der Werft 1999]
- 0.35 mM for (4R,6R)-carveol; Rhodococcus erythropolis [van der Werft 1999]
- 0.39 mM for (4S,6S)-carveol; Rhodococcus erythropolis [van der Werft 1999]
- 2 mM for (4S,6R)-carveol; Rhodococcus erythropolis [van der Werft 1999]

Specific activity:
- 484.8 micromol/min kg tissue; Mentha spicata [Gershenzon 1989]
- 0.002 µmol/min/mg (NADP+-dependent (4R)-carveol dehydrogenase, activity in extracts of cells grown on (4R)-limonene); Rhodococcus erythropolis [van der Werf 2000]
- 0.002 µmol/min/mg (NADP+-dependent (4S)-carveol dehydrogenase, activity in extracts of cells grown on (4R)-carveol); Rhodococcus erythropolis [van der Werf 2000]
- 0.005 µmol/min/mg (NADP+-dependent (4R)-carveol dehydrogenase, activity in extracts of cells grown on (4R)-carveol); Rhodococcus erythropolis [van der Werf 2000]
- 0.005 µmol/min/mg (NADP+-dependent (4S)-carveol dehydrogenase, activity in extracts of cells grown on (4R)-limonene); Rhodococcus erythropolis [van der Werf 2000]
- 0.009 µmol/min/mg (NAD+-dependent (4S)-carveol dehydrogenase, activity in extracts of cells grown on (4R)-limonene); Rhodococcus erythropolis [van der Werf 2000]
- 0.014 µmol/min/mg (dichlorophenolindophenol-dependent (4S)-carveol dehydrogenase, activity in extracts of cells grown on (4R)-carveol); Rhodococcus erythropolis [van der Werf 2000]
- 0.014 µmol/min/mg (dichlorphenolindophenol+-dependent(4R)-carveol dehydrogenase, activity in extracts of cells grown on (4R)-carveol); Rhodococcus erythropolis [van der Werf 2000]
- 0.017 µmol/min/mg (NAD+-dependent (4R)-carveol dehydrogenase, activity in extracts of cells grown on (4R)-limonene); Rhodococcus erythropolis [van der Werf 2000]
- 0.021 µmol/min/mg (NAD+-dependent(4S)-carveol dehydrogenase, activity in extracts of cells grown on (4R)-carveol); Rhodococcus erythropolis [van der Werf 2000]
- 0.026 µmol/min/mg (activity in whole cells grown on limonene, biphasic assay system consisting of 20 ml phosphate buffer and 4 ml iso-octane); Rhodococcus erythropolis [Tecelao 2001a]
- 0.045 µmol/min/mg (NAD+-dependent (4R)-carveol dehydrogenase, activity in extracts of cells grown on (4R)-carveol); Rhodococcus erythropolis [van der Werf 2000]
- 0.09 µmol/min/mg (dichlorophenolindophenol-dependent(4R)-carveol dehydrogenase, activity in extracts of cells grown on (4R)-limonene); Rhodococcus erythropolis [van der Werf 2000]
- 0.105 µmol/min/mg (dichlorophenolindophenol+-dependent (4S)-carveol dehydrogenase, activity in extracts of cells grown on (4R)-limonene); Rhodococcus erythropolis [van der Werf 2000]
- 1.46 µmol/min/mg; Rhodococcus erythropolis [van der Werft 1999]

Source tissue:
- growth on (+)-limonene or cyclohexanol induces the enzyme; Rhodococcus erythropolis [Tecelao 2001b]
- leaf; Mentha spicata [Gershenzon 1989]
- trichome; Mentha spicata [Gershenzon 1989]

Subunits:
- tetramer (4 * 40000, SDS-PAGE); Rhodococcus erythropolis [van der Werft 1999]

Molecular weight:
- 120000 Da (gel filtration); Rhodococcus erythropolis [van der Werft 1999]
- 40000 Da (4 * 40000, SDS-PAGE); Rhodococcus erythropolis [van der Werft 1999]

pH optimum:
- 5.5 (25% of optimal activity at pH 4.6 and 7.0); Rhodococcus erythropolis [van der Werft 1999]
- 7 (assay at); Rhodococcus erythropolis [Tecelao 2001b]

Temperature optimum:
- 28 °C (assay at); Rhodococcus erythropolis [Tecelao 2001b]
- 30 °C (assay at); Mentha spicata [Gershenzon 1989]
- 50 °C; Rhodococcus erythropolis [van der Werft 1999]

Temperature range:
- 6-50 °C (gradual increase in specific activity from 0.55 micromol/min mg to 2.85 micromol/min mg); Rhodococcus erythropolis [van der Werft 1999]

Thermal stability:
- 35 °C (time dependent inactivation above); Rhodococcus erythropolis [van der Werft 1999]

Oxidation stability:
- 1 mM DTT stabilizes; Mentha spicata [Gershenzon 1989]

Crystal structure:
- to 1.95 A resolution. STD-NMR demonstrates binding of the potential substrate carveol, the potential product carvone, the inhibitor tricyclazol, and external redox partner 2,6-dichloroindophenol. The enzyme appears to contain a non-exchangeable NAD cofactor and may rely on an external redox partner, rather than cofactor exchange, for multiple turnover; Mycolicibacterium thermoresistibile [Haft 2017]

Cloning:
- expressed in Escherichia coli; Mentha spicata [Ringer 2005]
- the installation of the (-)-carvone biosynthesis from dimethyl allyl diphosphate of Menta spicata in Escherichia coli is not successful due to secretion of the intermediate (-)-limonene, after feeding of (-)limonen to recombinant bacteria, (-)-carvone is produced; Mentha spicata [Carter 2003]

Purification:
- octyl Sepharose, gel filtration, hydroxyapatite, anion exchange; Rhodococcus erythropolis [van der Werft 1999]
- partial; Mentha spicata [Gershenzon 1989]

Application:
- supply of a mixture of (-)-trans- and (-)-cis-carveol to the organism delivers pure (-)-carvone and pure (-)-cis-carveol; Rhodococcus erythropolis [Tecelao 2001b]
- nutrition (evaluation of recombinant industrial scale production of (-)-carvone, the spearmint monoterpene ketone, in Escherichia coli for commercial use, overview); Mentha spicata [Carter 2003]
- synthesis (evaluation of large scale production of (-)-carvone by cells of Rhodococcus erythropolis strain DCL14, overview); Rhodococcus erythropolis [Tecelao 2001b]

Names used:
- (-)-carveol dehydrogenase; Mentha spicata [Ringer 2005]
- A0R518 homolog; Mycolicibacterium thermoresistibile [Haft 2017]
- Cdh; Rhodococcus erythropolis [Tecelao 2001b]
- MythA.01326.c; Mycolicibacterium thermoresistibile [Haft 2017]

References:
[Gershenzon 1989] Gershenzon, J.; Maffei, M.; Croteau, R. Biochemical and histochemical localization of monoterpene biosynthesis in the glandular trichomes of spearmint (Mentha spicata) (1989), Plant Physiol., 89, 1351-1357.
[van der Werft 1999] van der Werft, M.J.; van der Ven, C.; Barbirato, F.; Eppink, H.M.; de Bont, J.A.M.; van Berkel, W.J.H. Stereoselective carveol dehydrogenase from Rhodococcus erythropolis DCL14 (1999), J. Biol. Chem., 274, 26296-26304.
[van der Werf 2000] van der Werf, M.J.; Boot, A.M. Metabolism of carveol and dihydrocarveol in Rhodococcus erythropolis DCL14 (2000), Microbiology, 146, 1129-1141.
[Tecelao 2001a] Tecelao, C.S.R.; van Keulen, F.; da Fonseca, M.R. Development of a reaction system for the selective conversion of (-)-trans-carveol to (-)-carvone with whole cells of Rhodococcus erythropolis DCL14 (2001), J. Mol. Catal. , B Enzym., 11, 719-724.
[Tecelao 2001b] Tecelao, C.S.R.; van Keulen, F.; da Fonseca, M.M.R. Development of a reaction system for the selective conversion of (-)-trans-carveol to (-)-carvone with whole cells of Rhodococcus erythropolis DCL14 (2001), J. Mol. Catal. B, 11, 719-724.
[Carter 2003] Carter, O.A.; Peters, R.J.; Croteau, R. Monoterpene biosynthesis pathway construction in Escherichia coli (2003), Phytochemistry, 64, 425-433.
[Ringer 2005] Ringer, K.L.; Davis, E.M.; Croteau, R. Monoterpene metabolism. Cloning, expression, and characterization of (-)-isopiperitenol/(-)-carveol dehydrogenase of peppermint and spearmint (2005), Plant Physiol., 137, 863-872.
[Haft 2017] Haft, D.H.; Pierce, P.G.; Mayclin, S.J.; Sullivan, A.; Gardberg, A.S.; Abendroth, J.; Begley, D.W.; Phan, I.Q.; Staker, B.L.; Myler, P.J.; Marathias, V.M.; Lorimer, D.D.; Edwards, T.E. Mycofactocin-associated mycobacterial dehydrogenases with non-exchangeable NAD cofactors (2017), Sci. Rep., 7, 41074.